protodeoxyviolaceinate monooxygenase
KEGG ortholog K20089
Symbol: vioD
EC: 1.14.13.217

Reactions catalysed
  Protodeoxyviolaceinic acid + NADPH + Oxygen + H+ <=> Protoviolaceinic acid + NADP+ + H2O (R11134)
  Protodeoxyviolaceinic acid + NADH + H+ + Oxygen <=> Protoviolaceinic acid + NAD+ + H2O (R11158)

Pathways
  Staurosporine biosynthesis (map00404)
  Metabolic pathways (map01100)
  Biosynthesis of secondary metabolites (map01110)
  Quorum sensing (map02024)

Modules
  Violacein biosynthesis, tryptophan => violacein (M00808)

Functional classification
  Enzymes > 1. Oxidoreductases > 1.14  Acting on paired donors, with incorporation or reduction of molecular oxygen > 1.14.13  With NADH or NADPH as one donor, and incorporation of one atom of oxygen into the other donor > 1.14.13.217  protodeoxyviolaceinate monooxygenase

Cross-references
  COG: COG0654

References
  Balibar CJ and Walsh CT. In vitro biosynthesis of violacein from L-tryptophan by the enzymes VioA-E from Chromobacterium violaceum. Biochemistry 45:15444-57 (2006) doi:10.1021/bi061998z
